Racephedrine hydrochloride (USAN)
KEGG drug D08982

Properties
* Formula: C10H15NO. HCl
* Exact mass: 201.092
* Mol weight: 201.6931

Efficacy
* Bronchodilator, Adrenergic receptor agonist

Targets
* ADRA1
* ADRA2
* ADRB

Classification
* Target-based classification of drugs > G Protein-coupled receptors > Rhodopsin family > Adrenaline > ADRA1
* Target-based classification of drugs > G Protein-coupled receptors > Rhodopsin family > Adrenaline > ADRA2
* Target-based classification of drugs > G Protein-coupled receptors > Rhodopsin family > Adrenaline > ADRB
* Narcotics and psychotropics in Japan [br08308.html] > Stimulants by Control Act Article 2 Appended Table and Cabinet Order

Comment
* isomer of ephedrine

Cross-references
* CAS: 134-71-4
* PubChem: 96025665
* LigandBox: D08982
* NIKKAJI: J281.203G
